MNXR157115: Exchange of Sphingomyelin (D18:0/24:0)

Reaction: Sm (D18:0/24:0), Sphingomyelin (MNXM744900) [side 1] = Sm (D18:0/24:0), Sphingomyelin (MNXM744900) [side 2]
Mass and charge balanced. Transport between compartments.
Compounds:
- Sm (D18:0/24:0), Sphingomyelin (MNXM744900; biggM:sphmyln1824_hs), C47H98N2O6P, charge 1, SMILES CCCCCCCCCCCCCCCCCCCCCCCC(=O)NC(COP(=O)(O)OCC[N+](C)(C)C)C(O)CCCCCCCCCCCCCCC

The same reaction in each source database:
- BiGG EX_sphmyln1824_hs_e (Exchange of Sphingomyelin (D18:0/24:0)): Sm (D18:0/24:0), Sphingomyelin [model boundary] = Sm (D18:0/24:0), Sphingomyelin [extracellular]
- BiGG SPHMYLN1824_hs_SECt (Transport of Sphingomyelin (D18:0/24:0)): Sm (D18:0/24:0), Sphingomyelin [extracellular] = Sm (D18:0/24:0), Sphingomyelin [cytosol]
- VMH SPHMYLN1824_hs_SECt: Sm (D18:0/24:0), Sphingomyelin [cytosol] => Sm (D18:0/24:0), Sphingomyelin [extracellular]
- VMH SPHMYLN1824_hs_t1: Sm (D18:0/24:0), Sphingomyelin [extracellular] => Sm (D18:0/24:0), Sphingomyelin [cytosol]
